Organism: Escherichia coli O8 (strain IAI1)

Member: Phospho-N-acetylmuramoyl-pentapeptide-transferase, gene mraY (ECIAI1_0086), UniProt B7M130, EC 2.7.8.13
  UDP-N-acetyl-alpha-D-muramoyl-L-alanyl-gamma-D-glutamyl-meso-2,6-diaminopimeloyl-D-alanyl-D-alanine + di-trans,octa-cis-undecaprenyl phosphate = di-trans,octa-cis-undecaprenyl diphospho-N-acetyl-alpha-D-muramoyl-L-alanyl-D-glutamyl-meso-2,6-diaminopimeloyl-D-alanyl-D-alanine + UMP [RHEA:28386]
  Cofactors: Mg(2+)
  Location: Cell inner membrane; Multi-pass membrane protein
  Function: Catalyzes the initial step of the lipid cycle reactions in the biosynthesis of the cell wall peptidoglycan: transfers peptidoglycan precursor phospho-MurNAc-pentapeptide from UDP-MurNAc-pentapeptide onto the lipid carrier undecaprenyl phosphate, yielding undecaprenyl-pyrophosphoryl-MurNAc-pentapeptide, known as lipid I.
  Evidence for the pathway: by sequence model
Member: Biosynthetic peptidoglycan transglycosylase, gene mtgA (ECIAI1_3356), UniProt B7M0S6, EC 2.4.99.28
  [GlcNAc-(1->4)-Mur2Ac(oyl-L-Ala-gamma-D-Glu-L-Lys-D-Ala-D-Ala)](n)-di-trans,octa-cis-undecaprenyl diphosphate + beta-D-GlcNAc-(1->4)-Mur2Ac(oyl-L-Ala-gamma-D-Glu-L-Lys-D-Ala-D-Ala)-di-trans,octa-cis-undecaprenyl diphosphate = [GlcNAc-(1->4)-Mur2Ac(oyl-L-Ala-gamma-D-Glu-L-Lys-D-Ala-D-Ala)](n+1)-di-trans,octa-cis-undecaprenyl diphosphate + di-trans,octa-cis-undecaprenyl diphosphate + H(+) [RHEA:23708]
  Location: Cell inner membrane; Single-pass membrane protein
  Evidence for the pathway: by sequence model
Member: UDP-N-acetylglucosamine 1-carboxyvinyltransferase, gene murA (ECIAI1_3337), UniProt B7M095, EC 2.5.1.7
  phosphoenolpyruvate + UDP-N-acetyl-alpha-D-glucosamine = UDP-N-acetyl-3-O-(1-carboxyvinyl)-alpha-D-glucosamine + phosphate [RHEA:18681]
  Location: Cytoplasm
  Function: Cell wall formation. Adds enolpyruvyl to UDP-N-acetylglucosamine.
  Evidence for the pathway: by sequence model
Member: UDP-N-acetylmuramate--L-alanine ligase, gene murC (ECIAI1_0090), UniProt B7M134, EC 6.3.2.8
  UDP-N-acetyl-alpha-D-muramate + L-alanine + ATP = UDP-N-acetyl-alpha-D-muramoyl-L-alanine + ADP + phosphate + H(+) [RHEA:23372]
  Location: Cytoplasm
  Function: Cell wall formation.
  Evidence for the pathway: by sequence model
Member: UDP-N-acetylglucosamine--N-acetylmuramyl-(pentapeptide) pyrophosphoryl-undecaprenol N-acetylglucosamine transferase, gene murG (ECIAI1_0089), UniProt B7M133, EC 2.4.1.227
  di-trans,octa-cis-undecaprenyl diphospho-N-acetyl-alpha-D-muramoyl-L-alanyl-D-glutamyl-meso-2,6-diaminopimeloyl-D-alanyl-D-alanine + UDP-N-acetyl-alpha-D-glucosamine = di-trans,octa-cis-undecaprenyl diphospho-[N-acetyl-alpha-D-glucosaminyl-(1->4)]-N-acetyl-alpha-D-muramoyl-L-alanyl-D-glutamyl-meso-2,6-diaminopimeloyl-D-alanyl-D-alanine + UDP + H(+) [RHEA:31227]
  Location: Cell inner membrane; Peripheral membrane protein; Cytoplasmic side
  Function: Cell wall formation. Catalyzes the transfer of a GlcNAc subunit on undecaprenyl-pyrophosphoryl-MurNAc-pentapeptide (lipid intermediate I) to form undecaprenyl-pyrophosphoryl-MurNAc-(pentapeptide)GlcNAc (lipid intermediate II).
  Evidence for the pathway: by sequence model
Member: Glutamate racemase, gene murI (ECIAI1_4177), UniProt B7M723, EC 5.1.1.3
  L-glutamate = D-glutamate [RHEA:12813]
  Evidence for the pathway: by sequence model

Pathway: peptidoglycan biosynthesis (cell wall biogenesis) in Escherichia coli O8 (strain IAI1).
